17-alpha-Hydroxyprogesterone
Xenopus laevis, Comparative Toxicogenomics Database, MeSH D019326

Interactions in context:
- 17-alpha-Hydroxyprogesterone inhibits the reaction [[6-fluorotestosterone co-treated with Norgestrel] binds to and results in increased activity of AR.L protein] (PMID 33049310)
- 17-alpha-Hydroxyprogesterone binds to and results in increased activity of ESR1.L protein (PMID 33049310)
- 17-alpha-Hydroxyprogesterone binds to and results in increased activity of ESR2.L protein (PMID 33049310)
